Pathway: pyridoxal 5'-phosphate biosynthesis
Organism: Saccharolobus islandicus (strain M.16.27) (Sulfolobus islandicus)

Class: Cofactor biosynthesis

Member: Pyridoxal 5'-phosphate synthase subunit PdxS, gene pdxS (M1627_1675), UniProt C3N6C8, EC 4.3.3.6
  aldehydo-D-ribose 5-phosphate + D-glyceraldehyde 3-phosphate + L-glutamine = pyridoxal 5'-phosphate + L-glutamate + phosphate + 3 H2O + H(+) [RHEA:31507]
  Evidence for the pathway: by sequence model
Member: Pyridoxal 5'-phosphate synthase subunit PdxT, gene pdxT (M1627_1674), UniProt C3N6C7, EC 4.3.3.6, 3.5.1.2
  aldehydo-D-ribose 5-phosphate + D-glyceraldehyde 3-phosphate + L-glutamine = pyridoxal 5'-phosphate + L-glutamate + phosphate + 3 H2O + H(+) [RHEA:31507]
  L-glutamine + H2O = L-glutamate + NH4(+) [RHEA:15889]
  Evidence for the pathway: by sequence model
